Organism: Dorea longicatena DSM 13814
Source: RegPrecise 3
Regulator type: Transcription factor
Size: 4 genes in 3 operons
Method: comparative genomics reconstruction; positions are relative to the first gene's start codon

Regulated operons:
- pdxU. Site: AACTGGCCT-(15)-AACTGGCTG-(8)-CATCCACTT at -142 (score 10.8). Genes: pdxU (DORLON_01651): Substrate-specific component PdxU of predicted pyridoxin-related ECF transporter.
- pdxU. Site: AACTGGTAT-(15)-AACTGGCTC-(8)-ATGCCACTA at -63 (score 10.2). Genes: pdxU (DORLON_00405): Substrate-specific component PdxU of predicted pyridoxin-related ECF transporter.
- pdxS-pdxT. Site: AACTGGTAT-(15)-AACTGGATG-(8)-ATACCAGAT at -56 (score 12.1). Genes: pdxS (DORLON_00259): Pyridoxine biosynthesis glutamine amidotransferase, synthase subunit (EC 2.4.2.-); pdxT (DORLON_00260): Pyridoxine biosynthesis glutamine amidotransferase, glutaminase subunit (EC 2.4.2.-).

Regulon: PdxR regulon
Biological process: Pyridoxine biosynthesis
Effector: Pyridoxal-5-phosphate
Regulator family: GntR/MocR
Regulator locus tag: DORLON_02845
Regulog: PdxR - Clostridia-3
